Relations of Homo sapiens ADGRL3-AS1 in Comparative Toxicogenomics Database, through Pathway Commons

ADGRL3-AS1 is affected by aflatoxin B1 [PMID 30157460]; tebuconazole [PMID 30458266].